RHEA:71667: malonate(out) + succinate(in) = malonate(in) + succinate(out)

Left side:
- malonate [malonate(2−)] (outside): CHEBI:15792; formula C3H2O4, charge -2; SMILES O=C([O-])CC(=O)[O-]
- succinate [succinate(2−)] (inside): CHEBI:30031; formula C4H4O4, charge -2; SMILES O=C([O-])CCC(=O)[O-]
Right side:
- malonate [malonate(2−)] (inside): CHEBI:15792; formula C3H2O4, charge -2; SMILES O=C([O-])CC(=O)[O-]
- succinate [succinate(2−)] (outside): CHEBI:30031; formula C4H4O4, charge -2; SMILES O=C([O-])CCC(=O)[O-]
Reaction SMILES (left to right): O=C([O-])CC(=O)[O-].O=C([O-])CCC(=O)[O-]>>O=C([O-])CC(=O)[O-].O=C([O-])CCC(=O)[O-]
Status: approved, transport across a membrane, chemically balanced.

Enzymes curated in Swiss-Prot (4 proteins, 4 organisms):
- Mus musculus (Mouse): Slc25a10, Mitochondrial dicarboxylate carrier (Q9QZD8; experimental; PMID:33746082)
- Caenorhabditis elegans: slc-25a10, Mitochondrial dicarboxylate carrier (G5EE96; by similarity)
- Homo sapiens (Human): SLC25A10, Mitochondrial dicarboxylate carrier (Q9UBX3; by similarity)
- Rattus norvegicus (Rat): Slc25a10, Mitochondrial dicarboxylate carrier (O89035; by similarity)

Literature: PMID:33746082
